INN1 (SGD:S000005096)
GO-CAM causal activity model. Organism: Saccharomyces cerevisiae S288C.

Annotated activities:
- INN1 has enzyme regulator activity [genetic interaction: PMID 22956544]
- INN1 acts in chromosome organization [mutant phenotype: PMID 18439903]
- INN1 acts in secondary cell septum biogenesis [genetic interaction: PMID 19528296]
- INN1 acts in mitotic cytokinesis [mutant phenotype: PMID 18344988]
Other statements:
- INN1 (located in cellular bud neck contractile ring) [direct assay: PMID 18344988]
- INN1 (located in cytoplasm) [high throughput direct assay: PMID 14562095]
- INN1 (part of HICS complex) [physical interaction: PMID 22623719]